MNXR132497: kynurenine--oxoglutarate transaminase

Reaction: Unknown (MNXM1104963) + 4-(2-aminophenyl)-2,4-dioxobutanoate (MNXM466) = 2-Oxoleucine (MNXM166003) + L-kynurenine (MNXM733142)
Not balanced or not checked.
EC numbers: 2.6.1.7 (kynurenine--oxoglutarate transaminase)

The same reaction in each source database:
- SABIO-RK 13959: L-Kynurenine + 2-Oxoleucine = Unknown + 4-(2-Aminophenyl)-2,4-dioxobutanoate
